Organism: Homo sapiens
Assembly: Heterotetramer

Components:
1. CACNB1 (Voltage-dependent L-type calcium channel subunit beta-1, UniProt Q02641), 1 copy
2. CACNA1C (Voltage-dependent L-type calcium channel subunit alpha-1C, UniProt Q13936), 1 copy
3. CACNA2D3 processed chain (Voltage-dependent calcium channel subunit alpha-2/delta-3, UniProt Q8IZS8-PRO_0000304647), 1 copy
4. CACNA2D3 processed chain (Voltage-dependent calcium channel subunit alpha-2/delta-3, UniProt Q8IZS8-PRO_0000304648), 1 copy

Disease: Timothy syndrome is a multi-system disorder characterized by cardiac, hand, facial and neurodevelopmental features that include QT prolongation, webbed fingers and toes, flattened nasal bridge, low-set ears, small upper jaw, thin upper lip, and characteristic features of autism or autistic spectrum disorders. Less than 20 cases have been reported worldwide. Timothy syndrome is caused by mutations in the CACNA1C gene and is inherited as autosomal dominant trait [MONDO:0010979].
Rhea reactions: RHEA:29671
Evidence: biological system reconstruction evidence based on homology evidence used in manual assertion (ECO:0005610)
References: PMID 16299511, PMID 34072954, PMID 27481713, PMID 15111104, PMID 16382099

Complex: Cav1.2 voltage-gated calcium channel complex, CACNA2D3-CACNB1 variant
Complex Portal accession: CPX-8868
Also called: Calcium channel, L type, cardiac muscle complex; Cardiac muscle dihydropyridin receptor complex; Cardiac muscle VGCC complex

Voltage‐gated calcium channel which reacts to membrane depolarization by opening to allow Ca2+ to move down an electrochemical gradient. The L-type, high voltage-activated Cav1.2 channel is responsible for excitation-contraction (E-C) coupling of cardiac and, to some extent, smooth muscle. It relays an excitatory depolarization in the T-tubular membrane to the calcium release channel in the sarcoplasmatic membrane. More specifically, rapid depolarization-induced conformational changes of the complex stimulates calcium efflux from the sarcoplasmatic reticulum through the Ryanodine 2 complex (CPX-3156) calcium release channel, which subsequently triggers the contractile apparatus until the calcium concentration is reduced again due to re-uptake into the sarcoplasmic reticulum by the Ca2+-ATPase, ATP2A1 (O14983).

Properties: Total molecular mass of 540 kDa. The complex is comprised of two distinct portions, a heart-shaped body and a 'finger' domain extending from a density at the tip ('nose') of the body domain. The transmembrane regions of the alpha1 subunits all share the canonical voltage-gated ion channel fold, consisting of four homologous repeats, each containing six transmembrane helices (S1-S6), are interwoven in a domain-swapped manner. The four sets of S5 and S6 segments enclose the central pore domain, which is responsible for the selective Ca2+ permeation. The S1-S4 segments in each repeat constitute the voltage sensing domains that undergo conformational shifts in response to membrane potential changes, transmitting the electric signals to pore gating. Beta subunits bind via their guanylate kinase domain to the alpha1 subunit, increasing folding of the channels and protecting the channels from endoplasmic reticulum‐associated proteasomal degradation. The alpha2delta subunit produces an additional increase in current density. Calmodulin binds to the Q motif of CACNA1C and acts as a Ca2+ sensor. Ca(2+)/CaM mediates a negative feedback regulation of the channel. CaBP1 (Q9NZU7) antagonizes the action of calmodulin by binding to the same sites in the C-terminal domain of CACNA1C.

Gene Ontology: L-type voltage-gated calcium channel complex (GO:1990454); calcium ion transmembrane transport (GO:0070588); positive regulation of muscle contraction (GO:0045933); calcium ion binding (GO:0005509); voltage-gated calcium channel activity (GO:0005245)